Benzoxazinoid biosynthesis (SABIO-RK pathway)
Class: Biosynthesis of Other Secondary Metabolites

1. S-Adenosyl-L-methionine + TRIBOA glucoside <-> S-Adenosyl-L-homocysteine + DIMBOA glucoside
   2,4,7-trihydroxy-1,4-benzoxazin-3-one-glucoside 7-O-methyltransferase (EC 2.1.1.241): Zea mays BX7 (B1P123)
2. (3-Indolyl)-glycerol phosphate <-> D-Glyceraldehyde 3-phosphate + Indole
   tryptophan synthase (EC 4.2.1.20): Escherichia coli trpA (P0A877), trpB (P0A879); Thermotoga maritima
   indole-3-glycerol-phosphate lyase (EC 4.1.2.8): Zea mays BX1 (P42390)
3. UDP-D-glucose + DIBOA <-> UDP + DIBOA glucoside
   2,4-dihydroxy-7-methoxy-2H-1,4-benzoxazin-3(4H)-one 2-D-glucosyltransferase (EC 2.4.1.202): Zea mays BX9 (B4G072)
4. O2 + 2-Oxoglutarate + DIBOA glucoside <-> H2O + CO2 + Succinate + TRIBOA glucoside
   2,4-dihydroxy-1,4-benzoxazin-3-one-glucoside dioxygenase (EC 1.14.11.59): Zea mays BX6 (Q84TC2)